Role of Heme Oxygenase-1 in Postnatal Differentiation of Stem Cells: A Possible Cross-Talk with MicroRNAs
Role of Heme Oxygenase-1 in Postnatal Differentiation of Stem Cells: A Possible Cross-Talk with MicroRNAs. Magdalena Kozakowska, et al. Antioxid Redox Signal. 2014 Apr 10;20(11):1827-1850. PMC3961774, F7

HO-1 as an inhibitor of myogenesis. HO-1 decreases myogenic differentiation by reducing MRF via c/EBPδ or SDF-1α. HO-1 and SDF-1α abolish also expression of myomirs (miR-1, miR-133a, miR-133b, and miR-206) and miR-378, whereas induces miR-146a. HO-1 inhibits DGCR8 and lowers total miRNA biogenesis, but does not affect expression of MRFs or myomirs via this pathway. Black—effect exerted by HO-1; gray—known pathways of myogenesis; spots—mechanisms regulated by HO-1 in differentiating myoblasts. (→)—induction; ()—inhibition; (+)—in cooperation with. MRFs, myogenic regulatory factors.

Text mining of the figure suggests these Homo sapiens genes: MET, FGF17, FGF10, FGF11, FGF7, FGF6, FGF8, FGF9, HMOX1, FGF21, FGF13, FGF16, FGF19, DGCR8, FGF18, FGF1, FGF20, FGF23, FGF12, FGF5, FGF14, FGF22, MYRF, MYOD1, CXCL12, FGF3, FGF4, FGF2, SRF
